CNOT9: pathway-derived functional interactions
Reactome functional interaction network. Organism: Homo sapiens.

- CNOT9 acts on [catalysis, same complex, shared input] EIF4A1, EIF4A2, EIF4A3, EIF4B, EIF4E, EIF4G1, PABPC1, PAIP1.
- CNOT9 is functionally linked, without direction, to [same complex, same reaction] CNOT6.
- CNOT9 is functionally linked, without direction, to [same complex, shared input] BTG2, BTG4, PABPN1L, ZFP36L2.
- CNOT9 is functionally linked, without direction, to [same complex] CNOT1, CNOT10, CNOT11, CNOT2, CNOT3, CNOT4, CNOT6L, CNOT7, CNOT8, TNKS1BP1.
- CNOT9 is functionally linked, without direction, to [same reaction] ASH2L, DPY30, EP300, H3-3A, H3C1, H3C15, H4C1, KDM6A, KMT2C, KMT2D, NCOA3, NCOA6, PAGR1, PAXIP1, POLR2A, POLR2B, POLR2C, POLR2D, POLR2E, POLR2F, POLR2G, POLR2H, POLR2I, POLR2J, POLR2K, POLR2L, RARA, RARG, RBBP5, RXRA, WDR5, ZNF335.